ferric nitrilotriacetate
Gallus gallus, Comparative Toxicogenomics Database, MeSH C020326

Ferric nitrilotriacetate results in increased expression of protein:
- HMOX1 (PMID 2759551)

Interactions in context:
- Cadmium Chloride promotes the reaction [ferric nitrilotriacetate promotes the reaction [Glutethimide results in increased expression of ALAS1 protein]] (PMID 2759551)
- ferric nitrilotriacetate promotes the reaction [Glutethimide results in increased expression of ALAS1 protein] (PMID 2759551)
- ferric nitrilotriacetate promotes the reaction [Mephenytoin results in increased expression of ALAS1 protein] (PMID 2759551)
- ferric nitrilotriacetate promotes the reaction [Phenobarbital results in increased expression of ALAS1 protein] (PMID 2759551)
- ferric nitrilotriacetate promotes the reaction [propylisopropylacetamide results in increased expression of ALAS1 protein] (PMID 2759551)
- Piperonyl Butoxide promotes the reaction [ferric nitrilotriacetate promotes the reaction [Glutethimide results in increased expression of ALAS1 protein]] (PMID 2759551)
- Proadifen promotes the reaction [ferric nitrilotriacetate promotes the reaction [Glutethimide results in increased expression of ALAS1 protein]] (PMID 2759551)
- ferric nitrilotriacetate promotes the reaction [Glutethimide results in increased expression of HMOX1 protein] (PMID 2759551)
- ferric nitrilotriacetate promotes the reaction [Mephenytoin results in increased expression of HMOX1 protein] (PMID 2759551)
- ferric nitrilotriacetate promotes the reaction [Phenobarbital results in increased expression of HMOX1 protein] (PMID 2759551)
- ferric nitrilotriacetate promotes the reaction [propylisopropylacetamide results in increased expression of HMOX1 protein] (PMID 2759551)
- Piperonyl Butoxide inhibits the reaction [ferric nitrilotriacetate promotes the reaction [Glutethimide results in increased expression of HMOX1 protein]] (PMID 2759551)
- Proadifen inhibits the reaction [ferric nitrilotriacetate promotes the reaction [Glutethimide results in increased expression of HMOX1 protein]] (PMID 2759551)

Effects on cell and tissue processes:
- Cadmium Chloride promotes the reaction [ferric nitrilotriacetate inhibits the reaction [Glutethimide results in increased oxidative demethylation]], in Hepatocytes, Cells, Cultured (PMID 2759551)
- Cadmium Chloride promotes the reaction [ferric nitrilotriacetate inhibits the reaction [[Glutethimide results in increased oxidative demethylation] which results in increased chemical synthesis of Formaldehyde]], in Hepatocytes, Cells, Cultured (PMID 2759551)
- ferric nitrilotriacetate inhibits the reaction [Glutethimide results in increased oxidative demethylation], in Hepatocytes, Cells, Cultured (PMID 2759551)
- ferric nitrilotriacetate inhibits the reaction [[Glutethimide results in increased oxidative demethylation] which results in increased chemical synthesis of Formaldehyde], in Hepatocytes, Cells, Cultured (PMID 2759551)
- Proadifen promotes the reaction [ferric nitrilotriacetate inhibits the reaction [Glutethimide results in increased oxidative demethylation]], in Hepatocytes, Cells, Cultured (PMID 2759551)
- Proadifen promotes the reaction [ferric nitrilotriacetate inhibits the reaction [[Glutethimide results in increased oxidative demethylation] which results in increased chemical synthesis of Formaldehyde]], in Hepatocytes, Cells, Cultured (PMID 2759551)
- [Cadmium Chloride co-treated with ferric nitrilotriacetate co-treated with Glutethimide] results in increased porphyrin-containing compound biosynthetic process, in Hepatocytes, Cells, Cultured (PMID 2759551)
- [[Cadmium Chloride co-treated with ferric nitrilotriacetate co-treated with Glutethimide] results in increased porphyrin-containing compound biosynthetic process] which results in increased abundance of Protoporphyrins, in Hepatocytes, Cells, Cultured (PMID 2759551)
- Cadmium Chloride inhibits the reaction [ferric nitrilotriacetate promotes the reaction [Glutethimide results in increased porphyrin-containing compound biosynthetic process]], in Hepatocytes, Cells, Cultured (PMID 2759551)
- Cadmium Chloride inhibits the reaction [ferric nitrilotriacetate promotes the reaction [[Glutethimide results in increased porphyrin-containing compound biosynthetic process] which results in increased abundance of Coproporphyrins]], in Hepatocytes, Cells, Cultured (PMID 2759551)
- Cadmium Chloride inhibits the reaction [ferric nitrilotriacetate promotes the reaction [[Glutethimide results in increased porphyrin-containing compound biosynthetic process] which results in increased abundance of Uroporphyrins]], in Hepatocytes, Cells, Cultured (PMID 2759551)
- Cycloheximide inhibits the reaction [ferric nitrilotriacetate promotes the reaction [Glutethimide results in increased porphyrin-containing compound biosynthetic process]], in Hepatocytes, Cells, Cultured (PMID 2759551)
- Cycloheximide inhibits the reaction [ferric nitrilotriacetate promotes the reaction [[Glutethimide results in increased porphyrin-containing compound biosynthetic process] which results in increased abundance of Coproporphyrins]], in Hepatocytes, Cells, Cultured (PMID 2759551)
- Cycloheximide inhibits the reaction [ferric nitrilotriacetate promotes the reaction [[Glutethimide results in increased porphyrin-containing compound biosynthetic process] which results in increased abundance of Uroporphyrins]], in Hepatocytes, Cells, Cultured (PMID 2759551)
- Dactinomycin inhibits the reaction [ferric nitrilotriacetate promotes the reaction [Glutethimide results in increased porphyrin-containing compound biosynthetic process]], in Hepatocytes, Cells, Cultured (PMID 2759551)
- Dactinomycin inhibits the reaction [ferric nitrilotriacetate promotes the reaction [[Glutethimide results in increased porphyrin-containing compound biosynthetic process] which results in increased abundance of Coproporphyrins]], in Hepatocytes, Cells, Cultured (PMID 2759551)
- Dactinomycin inhibits the reaction [ferric nitrilotriacetate promotes the reaction [[Glutethimide results in increased porphyrin-containing compound biosynthetic process] which results in increased abundance of Uroporphyrins]], in Hepatocytes, Cells, Cultured (PMID 2759551)
- [ferric nitrilotriacetate co-treated with Glutethimide] results in increased porphyrin-containing compound biosynthetic process, in Hepatocytes, Cells, Cultured (PMID 2759551)
- [[ferric nitrilotriacetate co-treated with Glutethimide] results in increased porphyrin-containing compound biosynthetic process] which results in increased abundance of coproporphyrin III, in Hepatocytes, Cells, Cultured (PMID 2759551)
- [[ferric nitrilotriacetate co-treated with Glutethimide] results in increased porphyrin-containing compound biosynthetic process] which results in increased abundance of heptacarboxylic porphyrin, in Hepatocytes, Cells, Cultured (PMID 2759551)
- [[ferric nitrilotriacetate co-treated with Glutethimide] results in increased porphyrin-containing compound biosynthetic process] which results in increased abundance of pentacarboxylic porphyrin, in Hepatocytes, Cells, Cultured (PMID 2759551)
- [[ferric nitrilotriacetate co-treated with Glutethimide] results in increased porphyrin-containing compound biosynthetic process] which results in increased abundance of uroporphyrin I, in Hepatocytes, Cells, Cultured (PMID 2759551)
- [[ferric nitrilotriacetate co-treated with Glutethimide] results in increased porphyrin-containing compound biosynthetic process] which results in increased abundance of uroporphyrin III, in Hepatocytes, Cells, Cultured (PMID 2759551)
- ferric nitrilotriacetate inhibits the reaction [Aminolevulinic Acid results in increased porphyrin-containing compound biosynthetic process], in Embryo, Nonmammalian, Hepatocytes, Cells, Cultured (PMID 6525176)
- ferric nitrilotriacetate inhibits the reaction [[Aminolevulinic Acid results in increased porphyrin-containing compound biosynthetic process] which results in increased abundance of Coproporphyrins], in Embryo, Nonmammalian, Hepatocytes, Cells, Cultured (PMID 6525176)
- ferric nitrilotriacetate inhibits the reaction [[Aminolevulinic Acid results in increased porphyrin-containing compound biosynthetic process] which results in increased abundance of Protoporphyrins], in Embryo, Nonmammalian, Hepatocytes, Cells, Cultured (PMID 6525176)
- ferric nitrilotriacetate promotes the reaction [[Aminolevulinic Acid results in increased porphyrin-containing compound biosynthetic process] which results in increased abundance of Uroporphyrins], in Embryo, Nonmammalian, Hepatocytes, Cells, Cultured (PMID 6525176)
- ferric nitrilotriacetate promotes the reaction [[Chlorodiphenyl (54% Chlorine) results in increased porphyrin-containing compound biosynthetic process] which results in increased abundance of heptacarboxylic porphyrin], in Embryo, Nonmammalian, Hepatocytes, Cells, Cultured (PMID 6525176)
- ferric nitrilotriacetate promotes the reaction [[Chlorodiphenyl (54% Chlorine) results in increased porphyrin-containing compound biosynthetic process] which results in increased abundance of Uroporphyrins], in Embryo, Nonmammalian, Hepatocytes, Cells, Cultured (PMID 6525176)
- ferric nitrilotriacetate promotes the reaction [Glutethimide results in increased porphyrin-containing compound biosynthetic process], in Hepatocytes, Cells, Cultured (PMID 2759551)
- ferric nitrilotriacetate promotes the reaction [[Glutethimide results in increased porphyrin-containing compound biosynthetic process] which results in increased abundance of Coproporphyrins], in Hepatocytes, Cells, Cultured (PMID 2759551)
- ferric nitrilotriacetate promotes the reaction [[Glutethimide results in increased porphyrin-containing compound biosynthetic process] which results in increased abundance of Uroporphyrins], in Hepatocytes, Cells, Cultured (PMID 2759551)
- ferric nitrilotriacetate promotes the reaction [Mephenytoin results in increased porphyrin-containing compound biosynthetic process], in Hepatocytes, Cells, Cultured (PMID 2759551)
- ferric nitrilotriacetate promotes the reaction [[Mephenytoin results in increased porphyrin-containing compound biosynthetic process] which results in increased abundance of Uroporphyrins], in Hepatocytes, Cells, Cultured (PMID 2759551)
- ferric nitrilotriacetate promotes the reaction [[Metyrapone results in increased porphyrin-containing compound biosynthetic process] which results in increased abundance of Uroporphyrins], in Embryo, Nonmammalian, Hepatocytes, Cells, Cultured (PMID 6525176)
- ferric nitrilotriacetate promotes the reaction [Phenobarbital results in increased porphyrin-containing compound biosynthetic process], in Hepatocytes, Cells, Cultured (PMID 2759551)
- ferric nitrilotriacetate promotes the reaction [[Phenobarbital results in increased porphyrin-containing compound biosynthetic process] which results in increased abundance of Uroporphyrins], in Hepatocytes, Cells, Cultured (PMID 2759551)
- ferric nitrilotriacetate promotes the reaction [propylisopropylacetamide results in increased porphyrin-containing compound biosynthetic process], in Hepatocytes, Cells, Cultured (PMID 2759551)
- ferric nitrilotriacetate promotes the reaction [[propylisopropylacetamide results in increased porphyrin-containing compound biosynthetic process] which results in increased abundance of Uroporphyrins], in Hepatocytes, Cells, Cultured (PMID 2759551)
- ferric nitrilotriacetate results in increased porphyrin-containing compound biosynthetic process, in Hepatocytes, Cells, Cultured (PMID 2759551)
- [ferric nitrilotriacetate results in increased porphyrin-containing compound biosynthetic process] promotes the reaction [uroporphyrin I results in increased oxidation of Uroporphyrinogens], in Hepatocytes, Cells, Cultured (PMID 2759551)
- [ferric nitrilotriacetate results in increased porphyrin-containing compound biosynthetic process] which results in increased oxidation of Uroporphyrinogens, in Hepatocytes, Cells, Cultured (PMID 2759551)
- [Piperonyl Butoxide co-treated with ferric nitrilotriacetate co-treated with Glutethimide] results in increased porphyrin-containing compound biosynthetic process, in Hepatocytes, Cells, Cultured (PMID 2759551)
- [[Piperonyl Butoxide co-treated with ferric nitrilotriacetate co-treated with Glutethimide] results in increased porphyrin-containing compound biosynthetic process] which results in increased abundance of Protoporphyrins, in Hepatocytes, Cells, Cultured (PMID 2759551)
- Piperonyl Butoxide inhibits the reaction [ferric nitrilotriacetate promotes the reaction [Glutethimide results in increased porphyrin-containing compound biosynthetic process]], in Hepatocytes, Cells, Cultured (PMID 2759551)
- Piperonyl Butoxide inhibits the reaction [ferric nitrilotriacetate promotes the reaction [[Glutethimide results in increased porphyrin-containing compound biosynthetic process] which results in increased abundance of Coproporphyrins]], in Hepatocytes, Cells, Cultured (PMID 2759551)
- Piperonyl Butoxide inhibits the reaction [ferric nitrilotriacetate promotes the reaction [[Glutethimide results in increased porphyrin-containing compound biosynthetic process] which results in increased abundance of Uroporphyrins]], in Hepatocytes, Cells, Cultured (PMID 2759551)
- [Proadifen co-treated with ferric nitrilotriacetate co-treated with Glutethimide] results in increased porphyrin-containing compound biosynthetic process, in Hepatocytes, Cells, Cultured (PMID 2759551)
- [[Proadifen co-treated with ferric nitrilotriacetate co-treated with Glutethimide] results in increased porphyrin-containing compound biosynthetic process] which results in increased abundance of Protoporphyrins, in Hepatocytes, Cells, Cultured (PMID 2759551)
- Proadifen inhibits the reaction [ferric nitrilotriacetate promotes the reaction [Glutethimide results in increased porphyrin-containing compound biosynthetic process]], in Hepatocytes, Cells, Cultured (PMID 2759551)
- Proadifen inhibits the reaction [ferric nitrilotriacetate promotes the reaction [[Glutethimide results in increased porphyrin-containing compound biosynthetic process] which results in increased abundance of Coproporphyrins]], in Hepatocytes, Cells, Cultured (PMID 2759551)
- Proadifen inhibits the reaction [ferric nitrilotriacetate promotes the reaction [[Glutethimide results in increased porphyrin-containing compound biosynthetic process] which results in increased abundance of Uroporphyrins]], in Hepatocytes, Cells, Cultured (PMID 2759551)
